A human disease entry

[Genes]
  DBH (dopamine beta-hydroxylase)

[Pathways]
  Tyrosine metabolism (hsa00350)

[Networks]
  Dopamine and serotonin metabolism (nt06028)

[Drugs]
  Droxidopa

Name of this disease: Dopamine beta-hydroxylase deficiency
KEGG disease H01005
Also called: Norepinephrine deficiency; Noradrenaline deficiency
Category: Nervous system disease

Dopamine beta-hydroxylase (DBH) deficiency is a very rare form of primary autonomic failure characterized by cardiovascular disorders and severe orthostatic hypotension. DBH deficiency is caused by a series of mutations in the DBH gene encoding the key enzyme in noradrenaline synthesis.

[Parent group]
  Orthostatic hypotension

[Classification]
  Human diseases in ICD-11 classification > 05 Endocrine, nutritional or metabolic diseases > Metabolic disorders > Inborn errors of metabolism > 5C59  Inborn errors of neurotransmitter metabolism
  Pathway-based classification of diseases > Amino acid metabolism > nt06028  Dopamine and serotonin metabolism

[Cross-references]
  ICD-11: 5C59.00
  MeSH: C535600
  OMIM: 223360

[References]
  Robertson D and Garland EM. Dopamine Beta-Hydroxylase Deficiency GeneReviews (1993)
  Senard JM and Rouet P. Dopamine beta-hydroxylase deficiency. Orphanet J Rare Dis 1:7 (2006) doi:10.1186/1750-1172-1-7
